# Hengel-Maroofian-Schols syndrome
KEGG disease H02734
Category: Congenital malformation

Hengel-Maroofian-Schols syndrome (HEMARS) is an autosomal recessive syndromic neurodevelopmental disorder characterized by a global developmental delay, pyramidal tract involvement, microcephaly, short stature, strabismus, dysmorphic facial features, and seizures. It has been reported that mutations in BCAS3 cause this disease. BCAS3 is well established as a critical protein regulating the cytoskeleton in endothelial migration as well as in sprouting angiogenesis.

Genes:
  BCAS3 (BCAS3 microtubule associated cell migration factor)

Classification:
  Human diseases in ICD-11 classification > 20 Developmental anomalies > LD90  Conditions with disorders of intellectual development as a relevant clinical feature

Cross-references:
  ICD-11: LD90.Y
  OMIM: 619641

References:
  Hengel H et al. Bi-allelic loss-of-function variants in BCAS3 cause a syndromic neurodevelopmental disorder. Am J Hum Genet 108:1069-1082 (2021) doi:10.1016/j.ajhg.2021.04.024
